Organism: Homo sapiens

Regulation collected from pathway and interaction resources:
MAP3K7 (Mitogen-activated protein kinase kinase kinase 7) inhibits [this gene product] [PhosphoSite, SIGNOR; PMID 32188758]
Phosphorylation at Ser3 by MAP3K7 [PhosphoSite]
Binding partners, no direction known: RAC1 [DIP, HINT; PMID 22949657, 24274578]

Intercellular roles and location: intracellular

Target: TNFAIP8L2
Identifier: Q6P589
Protein name: Tumor necrosis factor alpha-induced protein 8-like protein 2